BDOH (cpd01947) in ModelSEED biochemistry

formula C4H10O2, charge 0, mass 90.0; SMILES C[C@@H](O)[C@@H](C)O; InChIKey OWBTYPJTUOEWEK-QWWZWVQMSA-N

Synonyms: (2R,3R)-butane-2,3-diol; (R,R)-(-)-butane-2,3-diol; (R,R)-2,3-BUTANEDIOL; (R,R)-2,3-Butanediol; (R,R)-2,3-Butylene glycol; (R,R)-2,3-butanediol; (R,R)-2,3-butylene glycol; (R,R)-Butane-2,3-diol

KEGG C03044; MetaCyc BUTANEDIOL; ChEBI 16982; BiGG btd_RR

Formed in:
- H+ [outside] + BDOH [outside] <=> H+ [inside] + BDOH [inside] (rxn05511)
- BDOH [inside] <=> BDOH [outside] (rxn11322)
Consumed in:
- NAD + BDOH <=> NADH + H+ + ACTN (rxn02112, EC 1.1.1.4)
- NAD + BDOH <=> NADH + H+ + (R)-Acetoin (rxn39373, EC 1.1.1.4)